Caption: Scheme of engineered biosynthetic pathway for zeaxanthin production in Y. lipolytica. Mevalonate pathway genes (upstream of GGPP) are naturally present in Y. lipolytica. Phytoene, lycopene, and β-carotene are synthesized by expression of genes encoding heterologous enzymes McCarRP and McCarB. Synthetized βcarotene is stored in the endoplasmic reticulum (ER) and, along with triacylglycerols (TAG), transported to peroxisomes [32]. (A) PaCrtZ_KDEL protein targeting ER; (B) PaCrtZ_SKL protein targeting peroxisome; (C) Two PaCrtZ_RIDD and one PaCrtZ_RIAD proteins creating PaCrtZ_DAD multienzyme homotrimer complex; (D) unmodified cytosolic PaCrtZ protein. Ac-CoA: acetyl coenzyme-A; pyr: pyruvate; MVA pathway: mevalonate pathway; GGPP: geranylgeranyl diphosphate; McCarRP: bifunctional phytoene synthase/lycopene cyclase from Mucor circinelloides; McCarB: phytoene dehydrogenase from M. circinelloides; LD: lipid droplets (filled with βcarotene); β-ox: β-oxidation; TCA: the citric acid cycle (the Krebs cycle)
Paper: Screening of novel β-carotene hydroxylases for the production of β-cryptoxanthin and zeaxanthin and the impact of enzyme localization and crowding on their production in Yarrowia lipolytica. Mladen Soldat, et al. Microb Cell Fact. 2024;23(NA). PMC11536915, F1
Pathway figure: Scheme of engineered biosynthetic pathway for zeaxanthin production in Y
